Reaction: S-adenosyl-L-methionine:cytidine 5'-{[hydroxy(2-hydroxyethyl)phosphonoyl]phosphate} C-methyltransferase
KEGG reaction R12497

[Equation]
2 S-Adenosyl-L-methionine + Cytidine 5'-{[hydroxy(2-hydroxyethyl)phosphonoyl]phosphate} + Reduced acceptor <=> S-Adenosyl-L-homocysteine + 5'-Deoxyadenosine + L-Methionine + Cytidine 5'-({hydroxy[(S)-2-hydroxypropyl]phosphonoyl}phosphate) + Acceptor

[Compounds]
  S-Adenosyl-L-methionine (C00019, C15H22N6O5S)
  S-Adenosyl-L-homocysteine (C00021, C14H20N6O5S)
  Acceptor (C00028)
  Reduced acceptor (C00030)
  L-Methionine (C00073, C5H11NO2S)
  5'-Deoxyadenosine (C05198, C10H13N5O3)
  Cytidine 5'-{[hydroxy(2-hydroxyethyl)phosphonoyl]phosphate} (C22216, C11H19N3O11P2)
  Cytidine 5'-({hydroxy[(S)-2-hydroxypropyl]phosphonoyl}phosphate) (C22217, C12H21N3O11P2)

[Substrate-product pairs]
  Cytidine 5'-{[hydroxy(2-hydroxyethyl)phosphonoyl]phosphate} / Cytidine 5'-({hydroxy[(S)-2-hydroxypropyl]phosphonoyl}phosphate) (RC02370)

[Pathways]
  Biosynthesis of various antibiotics (map00998)
  Metabolic pathways (map01100)
  Biosynthesis of secondary metabolites (map01110)

[Modules]
  Fosfomycin biosynthesis, phosphoenolpyruvate => fosfomycin (M00903)

[Enzymes]
  cytidylyl-2-hydroxyethylphosphonate methyltransferase (EC 2.1.1.308)

[Orthologs]
  phosphonoacetaldehyde methylase (fom3, K12902)

[Comment]
  three-step reaction (see R13182+R13410+R13183)
